Relations of Homo sapiens MEAK7 in Comparative Toxicogenomics Database, through Pathway Commons
Pathway Commons computed the links between genes from records about chemicals. Many just mean that two genes share a chemical or a treatment in the cited papers.

MEAK7 has its state changed by OGA.
MEAK7 is affected by Arsenic Trioxide [PMID 15761015]; FR900359 [PMID 37730182]; Lactic Acid [PMID 30851411]; N(alpha)-methyl-L-tryptophan [PMID 31054353]; amphotericin B [PMID 28534445]; benzo[a]pyrene [PMID 27901495]; enzyme inhibitor [PMID 23301498]; ivermectin [PMID 32959892]; leflunomide [PMID 28988120]; methotrexate [PMID 24449571]; potassium chromate [PMID 22714537]; progesterone [PMID 17404688]; silicon dioxide [PMID 25895662]; thimerosal [PMID 27188386]; valproic acid [PMID 23179753, 25979313, 28001369].